RPL26B (SGD:S000003266)
GO-CAM causal activity model. Organism: Saccharomyces cerevisiae S288C.

Annotated activities:
- RPL26B has RNA binding [direct assay: PMID 6337137]
- RPL26B acts in cytoplasmic translation [direct assay: PMID 18782943]
- RPL26B has structural constituent of ribosome [direct assay: PMID 18782943]
Other statements:
- RPL26B (part of cytosolic large ribosomal subunit) [direct assay: PMID 18782943]